# Module M26: peptidoglycan biosynthetic process

Organism: Streptomyces coelicolor A3(2)
Source: Abasy Atlas
Method: natural decomposition of the regulatory network into locally independent modules

Genes:
- SCO3589: two component sensor kinase
- SCO3590: two-component system response regulator
- SCO3592: hypothetical protein
- SCO3593: hypothetical protein
- SCO3594: D-lactate dehydrogenase
- SCO3595: D-alanine:D-lactate ligase
- vanX: D-alanine:D-alanine dipeptidase

Enriched processes: peptidoglycan biosynthetic process (GO:0009252, q = 4.6e-03); response to antibiotic (GO:0046677, q = 9.1e-03); cell wall organization (GO:0071555, q = 4.6e-03)
